References for The Coronaviral Double Membrane Pore Complex (CoV-DMPC) Family (TC 1.A.120)

Wolff, G., R.W.A.L. Limpens, J.C. Zevenhoven-Dobbe, U. Laugks, S. Zheng, A.W.M. de Jong, R.I. Koning, D.A. Agard, K. Grünewald, A.J. Koster, E.J. Snijder, and M. Bárcena. (2020). A molecular pore spans the double membrane of the coronavirus replication organelle. Science 369: 1395-1398.
Yusuf, A.P., J.Y. Zhang, J.Q. Li, A. Muhammad, and M.B. Abubakar. (2022). Herbal medications and natural products for patients with covid-19 and diabetes mellitus: Potentials and challenges. Phytomed Plus 2: 100280.